Ptpn18 (MGI:MGI:108410)
Organism: Mus musculus
Type: Gene Ontology causal activity model

Annotated activities:
- Ptpn18 acts causally upstream of or within blastocyst formation [PMID 27869233]
- Ptpn18 has non-membrane spanning protein tyrosine phosphatase activity [PMID 8875997]
- Ptpn18 has protein binding; input Pstpip1 [PMID 9265651]
Other statements:
- Ptpn18 (located in cytoplasm) [PMID 8875997]
- Ptpn18 (located in nucleus) [PMID 8875997]